MNXR137602: formate dehydrogenase (quinone-8) (periplasm)

Reaction: ubiquinone-8 [side 1] + H(+) [side 1] + formate [side 2] = CO2 [side 1] + ubiquinol-8 [side 1]
Mass and charge balanced. Transport between compartments.
EC numbers: 1.2.2.1 (formate dehydrogenase (cytochrome))

The same reaction in each source database:
- ModelSEED rxn13639 (formate dehydrogenase (quinone-8) (periplasm); FDH4pp; formate dehydrogenase (quinone-8)): Formate [outside] + H+ [outside] + Ubiquinone-8 [inside] = CO2 [inside] + Ubiquinol-8 [inside]
